Organism: Dissostichus mawsoni (Antarctic cod)

Sub-pathway: (S)-lactate from pyruvate
Step 1 of 1: L-lactate dehydrogenase A chain, gene ldha, UniProt O93544, EC 1.1.1.27
  (S)-lactate + NAD(+) <=> pyruvate + NADH + H(+) [RHEA:23444]
  Location: Cytoplasm
  Evidence for the pathway: by similarity

Pathway: pyruvate fermentation to lactate (fermentation) in Dissostichus mawsoni (Antarctic cod).
